Curated chemical-gene interactions, Comparative Toxicogenomics Database
Organism: mouse/rat hybrid cell lines

Interactions in context:
- 3-n-butylphthalide inhibits the reaction [the compound promotes the reaction [erastin results in increased phosphorylation of and results in increased lipidation of MAP1LC3B protein]] (PMID 37315914)
- the compound promotes the reaction [erastin results in increased phosphorylation of and results in increased lipidation of MAP1LC3B protein] (PMID 37315914)

Compound: Chloroquine (MeSH D002738)
